Equation: L-aspartate + NADP(+) + H2O = oxaloacetate + NH4(+) + NADPH + H(+)
Left side:
- L-aspartate [L-aspartate(1−)]: CHEBI:29991; formula C4H6NO4, charge -1; SMILES [NH3+][C@@H](CC(=O)[O-])C(=O)[O-]
- NADP(+) [NADP(3−)]: CHEBI:58349; formula C21H25N7O17P3, charge -3; SMILES NC(=O)c1ccc[n+]([C@@H]2O[C@H](COP(=O)([O-])OP(=O)([O-])OC[C@H]3O[C@@H](n4cnc5c(N)ncnc54)[C@H](OP(=O)([O-])[O-])[C@@H]3O)[C@@H](O)[C@H]2O)c1
- H2O [water]: CHEBI:15377; formula H2O, charge 0; SMILES O
Right side:
- oxaloacetate [oxaloacetate(2−)]: CHEBI:16452; formula C4H2O5, charge -2; SMILES O=C([O-])CC(=O)C(=O)[O-]
- NH4(+) [ammonium]: CHEBI:28938; formula H4N, charge 1; SMILES [NH4+]
- NADPH [NADPH(4−)]: CHEBI:57783; formula C21H26N7O17P3, charge -4; SMILES NC(=O)C1=CN([C@@H]2O[C@H](COP(=O)([O-])OP(=O)([O-])OC[C@H]3O[C@@H](n4cnc5c(N)ncnc54)[C@H](OP(=O)([O-])[O-])[C@@H]3O)[C@@H](O)[C@H]2O)C=CC1
- H(+) [hydron]: CHEBI:15378; formula H, charge 1; SMILES [H+]
Reaction SMILES (left to right): [NH3+][C@@H](CC(=O)[O-])C(=O)[O-].NC(=O)C1=CC=C[N+]([C@@H]2O[C@H](COP(=O)([O-])OP(=O)([O-])OC[C@H]3O[C@@H](N4C=NC5=C4N=CN=C5N)[C@H](OP(=O)([O-])[O-])[C@@H]3O)[C@@H](O)[C@H]2O)=C1.[H]O[H]>>O=C([O-])CC(=O)C(=O)[O-].[H][N+]([H])([H])[H].NC(=O)C1=CN([C@@H]2O[C@H](COP(=O)([O-])OP(=O)([O-])OC[C@H]3O[C@@H](N4C=NC5=C4N=CN=C5N)[C@H](OP(=O)([O-])[O-])[C@@H]3O)[C@@H](O)[C@H]2O)C=CC1.[H+]
Status: approved, chemically balanced.
Specific form of: a secondary alkyl amine + NADP(+) + H2O = a ketone + NH4(+) + NADPH + H(+) (RHEA:74179)

Enzymes curated in Swiss-Prot (53 proteins, 49 organisms):
- Archaeoglobus fulgidus (strain ATCC 49558 / DSM 4304 / JCM 9628 / NBRC 100126 / VC-16): nadX (O28440; experimental; PMID:16731057)
- Thermotoga maritima (strain ATCC 43589 / DSM 3109 / JCM 10099 / NBRC 100826 / MSB8): nadX (Q9X1X6; experimental; PMID:12496312)
- Acinetobacter baumannii (strain AB0057): nadX (B7I8C4; by sequence model)
- Acinetobacter baumannii (strain AB307-0294): nadX (B7GY04; by sequence model)
- Acinetobacter baumannii (strain ACICU): nadX (B2HVA8; by sequence model)
- Acinetobacter baumannii (strain ATCC 17978 / DSM 105126 / CIP 53.77 / LMG 1025 / NCDC KC755 / 5377): nadX (A3M394; by sequence model)
- Acinetobacter baumannii (strain AYE): nadX (B0V9I9; by sequence model)
- Acinetobacter baylyi (strain ATCC 33305 / BD413 / ADP1): nadX (Q6FDH0; by sequence model)
- Bordetella bronchiseptica (strain ATCC BAA-588 / NCTC 13252 / RB50) (Alcaligenes bronchisepticus): nadX3 (Q7WE57; by sequence model); nadX2 (Q7WLJ8; by sequence model); nadX1 (Q7WQR6; by sequence model)
- Bordetella parapertussis (strain 12822 / ATCC BAA-587 / NCTC 13253): nadX1 (Q7W1T9; by sequence model); nadX2 (Q7W850; by sequence model)
- Bordetella pertussis (strain Tohama I / ATCC BAA-589 / NCTC 13251): nadX1 (Q7VS76; by sequence model); nadX2 (Q7VX83; by sequence model)
- Bradyrhizobium diazoefficiens (strain JCM 10833 / BCRC 13528 / IAM 13628 / NBRC 14792 / USDA 110): nadX (Q89FY1; by sequence model)
- Brucella anthropi (strain ATCC 49188 / DSM 6882 / CCUG 24695 / JCM 21032 / LMG 3331 / NBRC 15819 / NCTC 12168 / Alc 37) (Ochrobactrum anthropi): nadX (A6X792; by sequence model)
- Burkholderia lata (strain ATCC 17760 / DSM 23089 / LMG 22485 / NCIMB 9086 / R18194 / 383): nadX (Q397Y5; by sequence model)
- Burkholderia mallei (strain ATCC 23344): nadX (Q62BI3; by sequence model)
- Burkholderia mallei (strain NCTC 10229): nadX (A2RXI5; by sequence model)
- Burkholderia mallei (strain NCTC 10247): nadX (A3MD35; by sequence model)
- Burkholderia mallei (strain SAVP1): nadX (A1UVC0; by sequence model)
- Burkholderia pseudomallei (strain 1106a): nadX (A3P4L6; by sequence model)
- Burkholderia pseudomallei (strain 1710b): nadX (Q3JFK2; by sequence model)
- Burkholderia pseudomallei (strain 668): nadX (A3NIZ0; by sequence model)
- Burkholderia pseudomallei (strain K96243): nadX (Q63LV9; by sequence model)
- Burkholderia thailandensis (strain ATCC 700388 / DSM 13276 / CCUG 48851 / CIP 106301 / E264): nadX (Q2T559; by sequence model)
- Cupriavidus necator (strain ATCC 17699 / DSM 428 / KCTC 22496 / NCIMB 10442 / H16 / Stanier 337) (Ralstonia eutropha): nadX (Q0K391; by sequence model)
- Cupriavidus taiwanensis (strain DSM 17343 / BCRC 17206 / CCUG 44338 / CIP 107171 / LMG 19424 / R1) (Ralstonia taiwanensis (strain LMG 19424)): nadX (B3R8S4; by sequence model)
- Methanocaldococcus jannaschii (strain ATCC 43067 / DSM 2661 / JAL-1 / JCM 10045 / NBRC 100440) (Methanococcus jannaschii): nadX (Q58325; by sequence model)
- Methanocella arvoryzae (strain DSM 22066 / NBRC 105507 / MRE50): nadX (Q0W7E0; by sequence model)
- Methanococcoides burtonii (strain DSM 6242 / NBRC 107633 / OCM 468 / ACE-M): nadX (Q12VF1; by sequence model)
- Methanococcus aeolicus (strain ATCC BAA-1280 / DSM 17508 / OCM 812 / Nankai-3): nadX (A6UVA8; by sequence model)
- Methanococcus maripaludis (strain C5 / ATCC BAA-1333): nadX (A4FY69; by sequence model)
- Methanococcus maripaludis (strain C6 / ATCC BAA-1332): nadX (A9A7M3; by sequence model)
- Methanococcus maripaludis (strain C7 / ATCC BAA-1331): nadX (A6VK38; by sequence model)
- Methanococcus maripaludis (strain DSM 14266 / JCM 13030 / NBRC 101832 / S2 / LL): nadX (Q6LZ92; by sequence model)
- Methanococcus vannielii (strain ATCC 35089 / DSM 1224 / JCM 13029 / OCM 148 / SB): nadX (A6USM7; by sequence model)
- Methanopyrus kandleri (strain AV19 / DSM 6324 / JCM 9639 / NBRC 100938): nadX (Q8TZ45; by sequence model)
- Methanosarcina acetivorans (strain ATCC 35395 / DSM 2834 / JCM 12185 / C2A): nadX (Q8TS47; by sequence model)
- Methanosarcina barkeri (strain Fusaro / DSM 804): nadX (Q46BD6; by sequence model)
- Methanosarcina mazei (strain ATCC BAA-159 / DSM 3647 / Goe1 / Go1 / JCM 11833 / OCM 88) (Methanosarcina frisia): nadX (Q8PV99; by sequence model)
- Methanospirillum hungatei JF-1 (strain ATCC 27890 / DSM 864 / NBRC 100397 / JF-1): nadX (Q2FSK9; by sequence model)
- Methanothermobacter thermautotrophicus (strain ATCC 29096 / DSM 1053 / JCM 10044 / NBRC 100330 / Delta H) (Methanobacterium thermoautotrophicum): nadX (O27054; by sequence model)
- Nitrosopumilus maritimus (strain SCM1): nadX (A9A1F7; by sequence model)
- Polaromonas sp. (strain JS666 / ATCC BAA-500): nadX (Q126F5; by sequence model)
- Pseudomonas aeruginosa (strain ATCC 15692 / DSM 22644 / CIP 104116 / JCM 14847 / LMG 12228 / 1C / PRS 101 / PAO1): nadX (Q9HYA4; by sequence model)
- Psychrobacter cryohalolentis (strain ATCC BAA-1226 / DSM 17306 / VKM B-2378 / K5): nadX (Q1QBB6; by sequence model)
- Ralstonia nicotianae (strain ATCC BAA-1114 / GMI1000) (Ralstonia solanacearum): nadX (Q8XRV9; by sequence model)
- Ralstonia pickettii (strain 12J): nadX (B2UJ42; by sequence model)
- Ruegeria pomeroyi (strain ATCC 700808 / DSM 15171 / DSS-3) (Silicibacter pomeroyi): nadX (Q5LPG8; by sequence model)
- Serratia proteamaculans (strain 568): nadX (A8GIW3; by sequence model)
- Thermotoga sp. (strain RQ2): nadX (B1LB32; by sequence model)

Literature: PMID:17651440, PMID:21468714, PMID:12496312, PMID:22120624

Enzyme classification: EC 1.4.1.21, aspartate dehydrogenase
Gene Ontology function: GO:0033735 L-aspartate dehydrogenase [NAD(P)+] activity
Cross-references: MetaCyc 1.4.1.21-RXN; KEGG R07165
Comment: Multi-step reaction: RHEA:42444 and RHEA:62116
Rhea entry RHEA:11784.
